Organism: Homo sapiens
Category: Metabolic

## Proteins
Solute carrier organic anion transporter family member 1B1 (SLCO1B1, Q9Y6L6)

## Compounds and other labels in the diagram
Liver; Stanozolol

## Summary
Stanozolol is a drug that is not metabolized by the human body as determined by current research and biotransformer analysis. Stanozolol passes through the liver and is then excreted from the body mainly through the kidney.

## References
PMID 29126136, PMID 10358072, PMID 10601278, PMID 10644574

Pathway: Stanozolol Drug Metabolism (SMP0130880, PW132548)